ZBTB8B (Homo sapiens): relations recorded in Comparative Toxicogenomics Database
This database curates links between chemicals and genes. Its gene-to-gene pairs are inferred by rule, often only because both genes are linked to the same chemical, so the cited papers may not show a direct effect.

ZBTB8B has its expression controlled by NOG [PMID 27188386].
ZBTB8B is affected by aflatoxin B1 [PMID 27153756]; benzo[a]pyrene [PMID 27901495]; butanal [PMID 26079696]; dorsomorphin [PMID 27188386]; phenylmercury acetate [PMID 26272509, 27188386]; propanal [PMID 26079696]; sunitinib [PMID 31533062].